Simplified overview of the complement cascade
Therapeutic regulation of complement in patients with renal disease – where is the promise? . Joshua M. Thurman. Clin Nephrol. 2012 May;77(5):413-423. PMC4407337, Figure 1

Simplified overview of the complement cascade. The complement cascade is comprised of more than 30 proteins. The cascade can be activated through three distinct pathways. C3 and C4 are routinely measured in patients suspected of having glomerular disease. C3 is the central component of the cascade, and activation of all three pathways can lead to C3 cleavage. Activation of the classical and mannose binding lectin pathway causes cleavage of C4. Activation through all three pathways generates the same downstream pro-inflammatory fragments: C3a, C5a, C3b, and C5b-9.

Automatic matches of the figure's words to Homo sapiens gene names (unchecked): C3, C8G, C8A, C8B, C6, C5, C9, C7
